# BRCA2 (BRCA2 DNA repair associated)

Organism: Homo sapiens
Source: OmniPath curated transcription factor targets

Targets, with the resources that list them (4):
- DMC1 (DNA meiotic recombinase 1): TRRUST; PMID 17541404
- PSMD3 (proteasome 26S subunit, non-ATPase 3): TRRUST; PMID 17563742
- PSMD6 (proteasome 26S subunit, non-ATPase 6): TRRUST; PMID 17563742
- RAD51 (RAD51 recombinase): TRRUST; PMID 12967658, 17515904, 19628690, 20729859
